Ortholog: cyanohydrin UDP-glucosyltransferase
KEGG ortholog K16266
Symbol: UGT85K
EC: 2.4.1.-

Reactions catalysed:
* UDP-glucose + Acetone cyanohydrin <=> UDP + Linamarin (R03625)
* (2R)-2-Hydroxy-2-methylbutanenitrile + UDP-glucose <=> UDP + Lotaustralin (R10037)

Pathways:
* Cyanoamino acid metabolism (map00460)
* Metabolic pathways (map01100)
* Biosynthesis of secondary metabolites (map01110)

References:
* Kannangara R et al. Characterization and expression profile of two UDP-glucosyltransferases, UGT85K4 and UGT85K5, catalyzing the last step in cyanogenic glucoside biosynthesis in cassava. Plant J 68:287-301 (2011) doi:10.1111/j.1365-313X.2011.04695.x
